GntR2 regulon
Oceanobacillus iheyensis HTE831, RegPrecise 3

Biological process: Gluconate utilization
Effector: D-gluconate
Regulator family: LacI
Regulator locus tag: OB2705
Regulog: GntR2 - Bacillales
Regulator type: Transcription factor
Regulation mode: repressor
Size: 9 genes in 1 operons
Method: comparative genomics reconstruction; positions are relative to the first gene's start codon

Regulated operons:
- gntR2-PF01380-kdgA-OB2702-OB2701-OB2700-OB2699-kdgK-PF00215. Sites: TTACTAAATCGATTTACTAA at -54 (score 6.8); TTACTAAACCGTTTTAGTTA at -41 (score 5.6). Genes: gntR2 (OB2705): Putative gluconate utilization transcriptional repressor GntR, LacI family; PF01380 (OB2704): Putative sugar phosphate isomerase, PF01380 family; kdgA (OB2703): 2-dehydro-3-deoxyphosphogluconate aldolase (EC 4.1.2.14); OB2702: TRAP-type C4-dicarboxylate transport system, periplasmic component; OB2701: TRAP-type C4-dicarboxylate transport system, small permease component; OB2700: TRAP-type C4-dicarboxylate transport system, large permease component; OB2699: Ribose 5-phosphate isomerase A (EC 5.3.1.6); kdgK (OB2698): 2-dehydro-3-deoxygluconate kinase (EC 2.7.1.45); PF00215 (OB2697): Putative sugar-phosphate decarboxylase, PF00215 family.
